Glycyrrhizic Acid
Homo sapiens, Comparative Toxicogenomics Database, MeSH D019695

Glycyrrhizic Acid results in decreased expression of mRNA:
- BCL2, CCND1, CDK4, HES1, JAG1, NOTCH1 (PMID 35844403)

Glycyrrhizic Acid results in increased expression of mRNA:
- BAD, BAX, CDKN1A, TP53 (PMID 35844403)
- CYP3A4 (PMID 22982774)

Glycyrrhizic Acid results in increased activity of protein:
- CASP3, CASP8, CASP9 (PMID 35844403)
- NR1I2 (PMID 22982774)
- SOD1 (PMID 37659683)

Glycyrrhizic Acid results in decreased expression of protein:
- ACTA2, SMAD4, TGFBR1, TGFBR2 (PMID 33522686)

Glycyrrhizic Acid results in increased expression of protein:
- CDH1, SMAD7 (PMID 33522686)
- CYP3A4 (PMID 22982774)

Glycyrrhizic Acid results in decreased activity of protein:
- ABCB11 (PMID 24014644)
- REN (PMID 20460744)

Glycyrrhizic Acid affects the localization of protein:
- AR (PMID 28478275)

Interactions in context:
- Glycyrrhizic Acid inhibits the reaction [ABCB11 protein results in increased transport of Taurocholic Acid] (PMID 24014644)
- ALB protein binds to and affects the transport of Glycyrrhizic Acid (PMID 8831264)
- Glycyrrhizic Acid inhibits the reaction [Histamine results in decreased expression of AQP5 protein] (PMID 29452068)
- Glycyrrhizic Acid binds to and results in increased activity of AR protein (PMID 28478275)
- [Glycyrrhizic Acid co-treated with Cisplatin] results in decreased expression of BCL2 mRNA (PMID 37659683)
- [Glycyrrhizic Acid co-treated with Cisplatin] results in increased expression of CASP3 mRNA (PMID 37659683)
- [Glycyrrhizic Acid co-treated with Cisplatin] results in increased expression of CASP8 mRNA (PMID 37659683)
- [Glycyrrhizic Acid co-treated with Cisplatin] results in increased expression of CASP9 mRNA (PMID 37659683)
- Glycyrrhizic Acid inhibits the reaction [Histamine results in decreased phosphorylation of CREB1 protein] (PMID 29452068)
- Glycyrrhizic Acid inhibits the reaction [Histamine results in increased expression of CXCL8 mRNA] (PMID 29452068)
- Glycyrrhizic Acid inhibits the reaction [Histamine results in increased secretion of CXCL8 protein] (PMID 29452068)
- NR1I2 protein affects the reaction [Glycyrrhizic Acid results in increased expression of CYP3A4 mRNA] (PMID 22982774)
- Glycyrrhizic Acid inhibits the reaction [Histamine results in increased expression of IL6 mRNA] (PMID 29452068)
- Glycyrrhizic Acid inhibits the reaction [Histamine results in increased secretion of IL6 protein] (PMID 29452068)
- [Glycyrrhizic Acid co-treated with Cisplatin] results in decreased expression of MMP2 mRNA (PMID 37659683)
- [Glycyrrhizic Acid co-treated with Cisplatin] results in decreased expression of MMP9 mRNA (PMID 37659683)
- Glycyrrhizic Acid inhibits the reaction [Histamine results in increased expression of MUC5AC mRNA] (PMID 29452068)
- Glycyrrhizic Acid inhibits the reaction [Histamine results in increased secretion of MUC5AC protein] (PMID 29452068)
- Glycyrrhizic Acid inhibits the reaction [Histamine results in increased phosphorylation of NFKBIA protein] (PMID 29452068)
- Glycyrrhizic Acid inhibits the reaction [Histamine results in increased phosphorylation of RELA protein] (PMID 29452068)
- Glycyrrhizic Acid inhibits the reaction [SLC22A2 protein results in increased uptake of 4-(4-dimethylaminostyryl)-1-methylpyridinium] (PMID 21599003)

Effects on cell and tissue processes:
- [Glycyrrhizic Acid results in increased apoptotic process] which results in increased apoptotic body, in Cervix Uteri, Cell Line, Tumor (PMID 35844403)
- [Glycyrrhizic Acid results in increased apoptotic process] which results in increased apoptotic chromosome condensation, in Cervix Uteri, Cell Line, Tumor (PMID 35844403)
- Glycyrrhizic Acid results in increased apoptotic process, in Cervix Uteri, Cell Line, Tumor (PMID 35844403)
- Acetylcysteine inhibits the reaction [Glycyrrhizic Acid results in decreased cellular metabolic process], in Cervix Uteri, Cell Line, Tumor (PMID 35844403)
- benzoylcarbonyl-aspartyl-glutamyl-valyl-aspartyl-fluoromethyl ketone inhibits the reaction [Glycyrrhizic Acid results in decreased cellular metabolic process], in Cervix Uteri, Cell Line, Tumor (PMID 35844403)
- benzyloxycarbonyl-isoleucyl-glutamyl-threonyl-aspartic acid fluoromethyl ketone inhibits the reaction [Glycyrrhizic Acid results in decreased cellular metabolic process], in Cervix Uteri, Cell Line, Tumor (PMID 35844403)
- benzyloxycarbonyl-leucyl-glutamyl-histidyl-aspartic acid fluoromethyl ketone inhibits the reaction [Glycyrrhizic Acid results in decreased cellular metabolic process], in Cervix Uteri, Cell Line, Tumor (PMID 35844403)
- Glycyrrhizic Acid results in decreased cellular metabolic process, in Cervix Uteri, Cell Line, Tumor (PMID 35844403)
- Acetylcysteine inhibits the reaction [[Glycyrrhizic Acid results in increased detection of oxidative stress] which results in increased abundance of Reactive Oxygen Species], in Cervix Uteri, Cell Line, Tumor, Intracellular Space (PMID 35844403)
- Glycyrrhizic Acid results in increased detection of oxidative stress, in Cervix Uteri, Cell Line, Tumor (PMID 35844403)
- [Glycyrrhizic Acid results in increased detection of oxidative stress] which results in increased abundance of Reactive Oxygen Species, in Cervix Uteri, Cell Line, Tumor, Intracellular Space (PMID 35844403)
- [Glycyrrhizic Acid affects mitotic cell cycle process] which results in increased G0 to G1 transition, in Cervix Uteri, Cell Line, Tumor (PMID 35844403)
- Glycyrrhizic Acid affects glutathione metabolic process, in Cervix Uteri, Cell Line, Tumor (PMID 35844403)
- [Glycyrrhizic Acid affects glutathione metabolic process] which results in decreased abundance of Glutathione, in Cervix Uteri, Cell Line, Tumor (PMID 35844403)
- Glycyrrhizic Acid results in increased membrane depolarization, in Cervix Uteri, Cell Line, Tumor, Mitochondria (PMID 35844403)
- Glycyrrhizic Acid affects mitotic cell cycle process, in Cervix Uteri, Cell Line, Tumor (PMID 35844403)
- [Glycyrrhizic Acid co-treated with Cisplatin] results in increased negative regulation of cell migration, in Ovary, Cell Line, Tumor (PMID 37659683)
- [Glycyrrhizic Acid co-treated with Cisplatin] results in increased positive regulation of apoptotic process, in Ovary, Cell Line, Tumor (PMID 37659683)
- [Disulfiram co-treated with Glycyrrhizic Acid] inhibits the reaction [[Lipopolysaccharides co-treated with Adenosine Triphosphate] results in increased pyroptosis], in Chondrocytes, Cell Line (PMID 33579316)
- Glycyrrhizic Acid affects viral transcription, in Cervix Uteri, Cell Line, Tumor (PMID 35844403)
